Complex: ERF1-ERF3 translation release factor complex, GSPT2 variant
Organism: Homo sapiens
Complex Portal accession: CPX-8923
Also called: ERF1-ERF3B complex
Assembly: Heterodimer

Required for the termination of protein synthesis which occurs when one of three stop codons (UAA, UAG or UGA) enters the ribosomal A site. ETF1 stimulates GTP binding to GSPT2, inducing the GTPase activity of eRF3 that couples codon recognition and ETF1 peptidyl-tRNA hydrolysis to ensure rapid and efficient peptide release from the ribosome.

Properties: ETF1 interacts with GSPT2 exclusively via their C-terminal domains. The interaction of the middle domain (M) of ETF1 with the GTP-binding domain of GSPT2 stabilizes the switch regions of GSPT2, which are disordered in free GSPT2 therefore enabling them to bind gamma-phosphate and Mg2+. Molecular weight = 90kDa.

Gene Ontology: cytoplasm (GO:0005737); translation release factor complex (GO:0018444); translational termination (GO:0006415); GTPase activity (GO:0003924); translation release factor activity (GO:0003747)

Components:
GTP(4-) (CHEBI:37565), 1 copy
ETF1 (Eukaryotic peptide chain release factor subunit 1, UniProt P62495), 1 copy
GSPT2 (Eukaryotic peptide chain release factor GTP-binding subunit ERF3B, UniProt Q8IYD1), 1 copy

EC: 3.6.5
Rhea reactions: RHEA:19669
hu.MAP: huMAP3_04700.1
Evidence: biological system reconstruction evidence based on paralogy evidence used in manual assertion (ECO:0005546)
References: PMID 24335085, PMID 19417105, PMID 19906736